Deoxyviolaceinic acid
KEGG compound C21132
Also called: Deoxyviolaceinate

## Properties
- Formula: C21H15N3O3
- Exact mass: 357.1113
- Mol weight: 357.36

## Reactions
- Protodeoxyviolaceinic acid + Oxygen + NADPH + H+ <=> Deoxyviolaceinic acid + NADP+ + H2O (R11132, EC 1.14.13.224)
- Deoxyviolaceinic acid + Oxygen <=> Deoxyviolacein + CO2 + H2O (R11133)
- Protodeoxyviolaceinic acid + Oxygen + NADH + H+ <=> Deoxyviolaceinic acid + NAD+ + H2O (R11374, EC 1.14.13.224)

## Pathways
- Staurosporine biosynthesis (map00404)

## Cross-references
- PubChem: 313046612
